Reaction: 2-Dehydro-D-glucose + hydroquinone = D-glucose + 1,4-benzoquinone
Mass and charge balanced.
Compounds:
- 2-Dehydro-D-glucose (MNXM1104378; keggC:C02779), C6H10O6, charge 0, SMILES O=C1[C@H](O)O[C@H](CO)[C@@H](O)[C@@H]1O
- hydroquinone (MNXM376; chebi:17594), C6H6O2, charge 0, SMILES OC1=CC=C(O)C=C1
- D-glucose (MNXM1364061; chebi:4167), C6H12O6, charge 0, SMILES OC[C@H]1OC(O)[C@H](O)[C@@H](O)[C@@H]1O
- 1,4-benzoquinone (MNXM740100; chebi:16509), C6H4O2, charge 0, SMILES O=C1C=CC(=O)C=C1

The same reaction in each source database:
- SABIO-RK: D-Glucose + 1,4-Benzoquinone = 2-Dehydro-D-glucose + Hydroquinone

Names: pyranose oxidase
EC numbers: 1.1.3.10 (pyranose oxidase)
Source identifiers: SABIO-RK 10733
MetaNetX MNXR129991
